MNXR193514: reaction in the MetaNetX namespace

Reaction: GDP (MNXM1103285) + alpha-D-Col-(1->2)-beta-D-Gal-(1->3)-beta-D-GlcNAc-(1->3)-alpha-D-Gal-(1->3)-alpha-D-GlcNAc-PP-undecaprenol (MNXM1132555) + H(+) (MNXM1) = beta-D-Gal-(1->3)-beta-D-GlcNAc-(1->3)-alpha-D-Gal-(1->3)-alpha-D-GlcNAc-PP-undecaprenol (MNXM1132554) + GDP-beta-L-colitose (MNXM18026)
Mass and charge balanced.
EC numbers: 2.4.1

The same reaction in each source database:
- MetaCyc RXN-21904: GDP-beta-colitose + beta-D-Gal-(1->3)-beta-D-GlcNAc-(1->3)-alpha-D-Gal-(1->3)-alpha-D-GlcNAc-PP-undecaprenol => GDP + alpha-D-Col-(1->2)-beta-D-Gal-(1->3)-beta-D-GlcNAc-(1->3)-alpha-D-Gal-(1->3)-alpha-D-GlcNAc-PP-undecaprenol + H+
